Lysine biosynthesis VI

Organism: Oryza sativa
Source: Plant Reactome R-OSA-1119419; GO: obsolete L-lysine biosynthetic process via diaminopimelate (GO:0009089)

lysine biosynthesis VI:
In this pathway aspartate kinase (AK) and dihydrodipicolinate synthase (DHPS)are feedback sensitive to lysine and therefore biosynthesis of lysine is under negative feedback resulting in lysine to be one of the limiting amino acids in rice.
Developed by Gramene.org
Evidence (PubMed): 23279104

Parent pathway: Amino acid biosynthesis

Steps (the source gives no order; links and order are inferred where one step's product is used by another):

1. aspartate kinase plastidic
L-Asp + ATP => 4-Phospho-L-aspartate + ADP
Compartment: plastid stroma
Catalyst: aspartate kinase, aspartate kinase activity (EC 2.7.2.4)
L-aspartate is converted to L-aspartyl-4-phosphate by enzymatic activity of aspartate kinase.
Where:
  L-Asp = L-aspartate(1-)
  4-Phospho-L-aspartate = 4-phospho-L-aspartic acid
  aspartate kinase = any of aspartokinase (LOC_OS03G63330.1), aspartokinase (LOC_OS07G20544.1) (Os07g0300900), aspartokinase 3 (LOC_OS01G70300.1) (Os01g0927900), bifunctional aspartokinase/homoserine dehydrogenase (LOC_OS08G25390.1) (Os08g0342400), bifunctional aspartokinase/homoserine dehydrogenase (LOC_OS09G12290.1) (Os09g0294000)
Leads to: step 2

2. aspartate-semialdehyde dehydrogenase plastidic
4-Phospho-L-aspartate + NADPH + H+ => L-Aspartate 4-semialdehyde + NADP+ + Pi
Compartment: plastid stroma
Catalyst: semialdehyde dehydrogenase (LOC_OS03G55280.1) (Os03g0760700), aspartate-semialdehyde dehydrogenase (NADP+) activity (EC 1.2.1.11)
L-aspartyl-4-phosphate is converted to L-aspartate-semialdehyde by enzymatic activity of aspartate-semialdehyde dehydrogenase.
Where:
  L-Aspartate 4-semialdehyde = L-aspartic 4-semialdehyde
Follows, from another pathway: aspartate kinase (in Homoserine biosynthesis)
Leads to: step 3

3. dihydrodipicolinate synthase plastidic
L-Aspartate 4-semialdehyde + PYR => 2,3-Dihydrodipicolinate + 2 H2O
Compartment: plastid stroma
Catalyst: dihydrodipicolinate synthase, amine-lyase activity (EC 4.3.3)
Where:
  PYR = pyruvate
  2,3-Dihydrodipicolinate = (S)-2,3-dihydrodipicolinic acid
  dihydrodipicolinate synthase = any of dihydrodipicolinate synthase (LOC_OS04G18200.1) (Os04g0254000), dihydrodipicolinate synthase (LOC_OS04G48540.1)
Leads to: step 4

4. dihydrodipicolinate reductase plastidic
2,3-Dihydrodipicolinate + H+ + NAD(P)H => L-2,3,4,5-Tetrahydrodipicolinate + NAD(P)+
Compartment: plastid stroma
Catalyst: dihydrodipicolinate reductase, 4-hydroxy-tetrahydrodipicolinate reductase activity (EC 1.17.1.8)
L-2,3-dihydrodipicolinate is converted to tetrahydrodipicolinate by enzymatic activity of dihydrodipicolinate reductase.
Where:
  NAD(P)H = any of NADH, NADPH
  L-2,3,4,5-Tetrahydrodipicolinate = (S)-2,3,4,5-tetrahydrodipicolinate(2-)
  NAD(P)+ = any of NAD+, NADP+
  dihydrodipicolinate reductase = any of dihydrodipicolinate reductase (LOC_OS02G24020.1) (DAPB1), dihydrodipicolinate reductase (LOC_OS03G02570.1), dihydrodipicolinate reductase (LOC_OS03G02690.1) (Os03g0118600), dihydrodipicolinate reductase (LOC_OS03G14120.1) (DAPB2)
Follows, from another pathway: dihydrodipicolinate synthase (in Lysine biosynthesis I)
Leads to: step 5

5. diaminopimelate aminotransferase plastidic
L-2,3,4,5-Tetrahydrodipicolinate + L-Glu + H2O => LL-2,6-Diaminopimelate + 2OG
Compartment: plastid stroma
Catalyst: diaminopimelate aminotransferase, transaminase activity (EC 2.6.1)
Tetrahydropicolinate is converted to L,L-diaminopimelate by enzymatic activity of an unknown gene product.
Where:
  L-Glu = L-glutamate(1-)
  LL-2,6-Diaminopimelate = LL-2,6-diaminopimelic acid
  2OG = 2-oxoglutarate(2-)
  diaminopimelate aminotransferase = any of Aminotransferase (LOC_Os03g09910) (ALD1), diaminopimelate aminotransferase (LOC_Os03g18810) (AGD2)
Follows, from another pathway: dihydrodipicolinate reductase (in Lysine biosynthesis I)
Leads to: step 6

6. diaminopimelate epimerase plastidic
LL-2,6-Diaminopimelate => meso-diaminopimelate
Compartment: plastid stroma
Catalyst: diaminopimelate epimerase (LOC_OS12G37960.1) (DAPF), diaminopimelate epimerase activity (EC 5.1.1.7)
L,L-diaminopimelate is converted to meso-diaminopimelate by enzymatic activity of diaminopimelate epimerase.
Where:
  meso-diaminopimelate = meso-2,6-diaminopimelic acid
Follows, from another pathway: succinyl-diaminopimelate desuccinylase (in Lysine biosynthesis I); N-acetyldiaminopimelate deacetylase (in Lysine biosynthesis II)
Leads to: step 7

7. diaminopimelate decarboxylase plastidic
H+ + meso-diaminopimelate => CO2 + L-Lys
Compartment: plastid stroma
Catalyst: pyridoxal-dependent decarboxylase protein (LOC_OS02G24354.1) (LYSA), diaminopimelate decarboxylase activity (EC 4.1.1.20)
Meso-diaminopimelate is converted to L-lysine by enzymatic activity of diaminopimelate decarboxylase.
Where:
  L-Lys = L-lysinium(1+)
Follows, from another pathway: diaminopimelate epimerase (in Lysine biosynthesis I)

Participating genes (16): AGD2, ALD1, DAPB1, DAPB2, DAPF, LOC_Os03g02570, LOC_Os03g63330, LOC_Os04g48540, LYSA, Os01g0927900, Os03g0118600, Os03g0760700, Os04g0254000, Os07g0300900, Os08g0342400, Os09g0294000